ETF-Reduced (cpd27006) in ModelSEED biochemistry

formula C13H13N4O2R, charge 0; SMILES *C[NH+]1c2cc(C)c(C)cc2Nc2c1[n-]c(=O)[nH]c2=O

Synonyms: ETFH2; a reduced ETF; a reduced electron-transfer flavoprotein; a reduced electron-transferring flavoprotein

MetaCyc ETF-Reduced

Formed in:
- H2O + (CH3)2NH + ETF-Oxidized <=> Formaldehyde + Methanamine + ETF-Reduced (rxn17252, EC 1.5.8.1)
- H2O + (CH3)3N + ETF-Oxidized <=> Formaldehyde + (CH3)2NH + ETF-Reduced (rxn17253, EC 1.5.8.2)
- 2-Methylbutyryl-CoA + ETF-Oxidized <=> Tiglyl-CoA + ETF-Reduced (rxn17390, EC 1.3.8.-, 1.3.8.5)
- ETF-Oxidized + Saturated-Fatty-Acyl-CoA <=> ETF-Reduced + TRANS-D2-ENOYL-COA (rxn19056, EC 1.3.8.-, 1.3.99.3)
- Butyryl-CoA + ETF-Oxidized <=> Crotonyl-CoA + ETF-Reduced (rxn19247, EC 1.3.8.1)
- H2O + Dimethylglycine + ETF-Oxidized <=> Formaldehyde + Sarcosine + ETF-Reduced (rxn19567, EC 1.5.8.4)
- NADH + H+ + ETF-Oxidized <=> NAD + ETF-Reduced (rxn19680, EC 1.5.1.M1)
- Glutaryl-CoA + ETF-Oxidized <=> Glutaconyl-1-CoA + ETF-Reduced (rxn19839, EC 1.3.8.-)
- H+ + Glutaryl-CoA + ETF-Oxidized <=> CO2 + Crotonyl-CoA + ETF-Reduced (rxn19840, EC 1.3.8.6)
- ACYL-COA + ETF-Oxidized <=> D2-ENOYL-COA + ETF-Reduced (rxn20050, EC 1.3.99.13)
- Propionyl-CoA + ETF-Oxidized <=> Acrylyl-CoA + ETF-Reduced (rxn20618, EC 1.3.8.-, 1.3.99.3)
- ETF-Oxidized + Saturated-Fatty-Acyl-CoA <=> D2-ENOYL-COA + ETF-Reduced (rxn22088, EC 1.3.8.-, 1.3.99.3)
- NAD + H+ + Propionyl-CoA + ETF-Oxidized <=> NADH + Acrylyl-CoA + ETF-Reduced (rxn25007, EC 1.3.8.-, 1.3.99.3)
- 2 H+ + Benzylsuccinyl-CoA + 2 ETF-Oxidized <=> E-Phenylitaconyl-CoA + 2 ETF-Reduced (rxn25055, EC 1.3.8.3)
- Isovaleryl-CoA + ETF-Oxidized <=> Dimethylacryloyl-CoA + ETF-Reduced (rxn26011, EC 1.3.8.-, 1.3.8.4)
- H2O + Sarcosine + ETF-Oxidized <=> Glycine + Formaldehyde + ETF-Reduced (rxn27099, EC 1.5.8.3)
- ETF-Oxidized + Short-Chain-234-Saturated-acyl-CoAs <=> ETF-Reduced + Short-Chain-Trans-23-Dehydroacyl-CoA (rxn37728, EC 1.3.8.1)
- Decanoyl-CoA + ETF-Oxidized <=> (2E)-Decenoyl-CoA + ETF-Reduced (rxn37738, EC 1.3.8.7)
- ETF-Oxidized + (Z)-11-octadecenoic acyl-CoA <=> ETF-Reduced + (2E,11Z)-octadecenoyl-CoA (rxn40677, EC 1.3.8.-)
- Phenylpropanoate + ETF-Oxidized <=> (E)-Cinnamate + ETF-Reduced (rxn40746, EC 1.3.8.M4)
- ETF-Oxidized + Very-long-Chain-234-Saturated-acyl-CoAs <=> ETF-Reduced + Very-Long-Chain-Trans-23-Dehydroacyl-CoA (rxn41545, EC 1.3.8.9)
- 2 ETF-Oxidized + Bmp1-L-proline <=> H+ + 2 ETF-Reduced + Bmp1-pyrrole-2-carboxylate (rxn41746, EC 1.3.8.14)
- Myristoyl-CoA + ETF-Oxidized <=> (2E)-Tetradecenoyl-CoA + ETF-Reduced (rxn42008, EC 1.3.8.8)
- 3 H+ + 2 e- + ETF-Oxidized <=> ETF-Reduced (rxn42011)
- Hexanoyl-CoA + ETF-Oxidized <=> (2E)-Hexenoyl-CoA + ETF-Reduced (rxn42295, EC 1.3.8.7)
- gamma-butyrobetainyl-CoA + ETF-Oxidized <=> crotonobetainyl-CoA + ETF-Reduced (rxn42564, EC 1.3.8.13)
- (2S)-Methylsuccinyl-CoA + ETF-Oxidized <=> Mesaconyl-CoA + ETF-Reduced (rxn42705, EC 1.3.8.12)
- ETF-Oxidized + (11Z)-hexadecenoyl-CoA <=> ETF-Reduced + (2E,11Z)-hexadec-2,11-dienoyl-CoA (rxn42873)
- 16:1-delta9-CoA + ETF-Oxidized <=> ETF-Reduced + (2E,9Z)-hexadecenoyl-CoA (rxn42884)
- Octanoyl-CoA + ETF-Oxidized <=> (2E)-Octenoyl-CoA + ETF-Reduced (rxn43820)
- 2 NADPH + CO2 + 2 Acetyl-CoA + H+ + ETF-Oxidized <=> 2 NADP + CoA + Glyoxalate + Propionyl-CoA + ETF-Reduced (rxn44035)
- 2 ETF-Oxidized + PigG-L-proline <=> H+ + 2 ETF-Reduced + PigG-pyrrole-2-carboxylate (rxn44699)
- 2 ETF-Oxidized + Peptidyl-Carrier-Protein-L-proline <=> H+ + 2 ETF-Reduced + PCP-pyrrole-2-carboxylate (rxn44710)
- Cyclohexane-1-carboxyl-CoA + ETF-Oxidized <=> Cyclohex-1-ene-1-carboxyl-CoA + ETF-Reduced (rxn45019, EC 1.3.8.11)
- H+ + Dimethylglycine + ETF-Oxidized + THF-GLU-N <=> Sarcosine + ETF-Reduced (rxn45098, EC 1.5.8.4)
- ETF-Oxidized + indole-3-propionate <=> 3-(3-indolyl)acrylic acid + ETF-Reduced (rxn45361)
- Cyclohex-1-ene-1-carboxyl-CoA + ETF-Oxidized <=> Cyclohexa-1,5-dienecarbonyl-CoA + ETF-Reduced (rxn45524, EC 1.3.8.10)
- ETF-Oxidized + (7Z)-tetradec-7-enoyl-CoA <=> ETF-Reduced + (2E,7Z)-tetradecenoyl-CoA (rxn45559)
- Citronellyl-CoA + ETF-Oxidized <=> trans-Geranyl-CoA + ETF-Reduced (rxn45811)
- ETF-Oxidized + (7Z)-hexadec-7-enoyl-CoA <=> ETF-Reduced + (2E,7Z)-hexadecenoyl-CoA (rxn46011)
- Phloretate + ETF-Oxidized <=> 4-Coumarate + ETF-Reduced (rxn46031)
- Benzylsuccinyl-CoA + ETF-Oxidized <=> E-Phenylitaconyl-CoA + ETF-Reduced (rxn46187, EC 1.3.8.3)
- cis-octadec-9-enoyl-coa + ETF-Oxidized <=> ETF-Reduced + (2E,9Z)-octadecenoyl-CoA (rxn46242)
- ETF-Oxidized + (5Z)-tetradec-5-enoyl-CoA <=> 2-trans,5-cis-tetradecadienoyl-CoA + ETF-Reduced (rxn46461)
- Palmitoyl-CoA + ETF-Oxidized <=> (2E)-Hexadecenoyl-CoA + ETF-Reduced (rxn46915)
- 3-S-methylthiopropionyl-CoA + ETF-Oxidized <=> methylthioacryloyl-CoA + ETF-Reduced (rxn47075)
- Lauroyl-CoA + ETF-Oxidized <=> (2E)-Dodecenoyl-CoA + ETF-Reduced (rxn47231)
- ETF-Oxidized + 7-carboxy-4-methyl-5-oxoheptanoyl-CoA <=> ETF-Reduced + (2E)-7-carboxy-4-methyl-5-oxohept-2-enoyl-CoA (rxn47332)
- 2 ETF-Oxidized + PltL-L-proline <=> H+ + 2 ETF-Reduced + PltL-pyrrole-2-carboxylate (rxn47513)
- ETF-Oxidized + (5Z)-dodec-5-enoyl-CoA <=> ETF-Reduced + (2E,5Z)-dodecenoyl-CoA (rxn47726)
- 3 H+ + Sarcosine + 2 ETF-Oxidized + THF-GLU-N <=> Glycine + 2 ETF-Reduced (rxn48169, EC 1.5.8.-)
- Multi-methyl-branched acyl-CoA + ETF-Oxidized <=> ETF-Reduced + a short-chain (2E)-2-methyl-2-enoyl-CoA (rxn57030)
- strcoa + ETF-Oxidized <=> (2E)-Octadecenoyl-CoA + ETF-Reduced (rxn57064)
- H2O + 6-Hydroxypseudooxynicotine + ETF-Oxidized <=> Methanamine + ETF-Reduced + 4-(6-hydroxy-pyridin-3-yl)-4-oxobutanal (rxn57178)
- Isobutyryl-CoA + ETF-Oxidized <=> Methacrylyl-CoA + ETF-Reduced (rxn57265)
- ETF-Oxidized + Long-Chain-Acyl-ACPs <=> ETF-Reduced + a (2Z)-unsaturated long-chain fatty acyl-[acp] (rxn57538)
- ETF-Oxidized + valproyl-CoA <=> ETF-Reduced + (2E)-2-propylpent-2-enoyl-CoA (rxn57896)
- Cyclohexa-1,5-dienecarbonyl-CoA + ETF-Oxidized <=> Benzoyl-CoA + ETF-Reduced (rxn58333)
- ETF-Oxidized + a medium-chain 2-methyl fatty acyl-CoA <=> ETF-Reduced + a medium-chain (2E)-2-methyl-2-enoyl-CoA (rxn58757)
- ETF-Oxidized + 4-methylpentanoate <=> ETF-Reduced + (2E)-4-methylpent-2-enoate (rxn59071)
- H+ + Sarcosine + ETF-Oxidized + THF-GLU-N <=> Glycine + ETF-Reduced (rxn59077)
- Multi-methyl-branched acyl-CoA + ETF-Oxidized <=> ETF-Reduced + a (2E)-2-methyl-2-enoyl-CoA (rxn59095)
- Pentanoyl-CoA + ETF-Oxidized <=> Pent-2-enoyl-CoA + ETF-Reduced (rxn59137)
- 3 H+ [inside] + 2 e- [outside] + ETF-Oxidized [inside] <=> ETF-Reduced [inside] (rxn59196)
- 2 ETF-Oxidized + L-prolyl-[CloN5 prolyl-carrier protein] <=> H+ + 2 ETF-Reduced + 1H-pyrrole-2-carbonyl-[CloN5 prolyl-carrier protein] (rxn59342)
- 2 ETF-Oxidized + an L-prolyl-[RedO prolyl-carrier protein] <=> H+ + 2 ETF-Reduced + a 1H-pyrrole-2-carbonyl-[RedO prolyl-carrier protein] (rxn59386)
- Adipyl-CoA + ETF-Oxidized <=> ETF-Reduced + trans-2,3-dehydroadipyl-coA (rxn59405)
- ETF-Oxidized + a long-chain 2-methyl fatty acyl-CoA <=> ETF-Reduced + a long-chain (2E)-2-methyl-2-enoyl-CoA (rxn59835)
- ETF-Oxidized + 8-phenyloctanoyl-CoA <=> ETF-Reduced + (2E)-phenyloct-2-enoyl-CoA (rxn60013)
- ETF-Oxidized + (4S)-homoplatensicyl-CoA <=> ETF-Reduced + homoplatensic-4-enyl-CoA (rxn60143)
Consumed in:
- ETF-Reduced + Ubiquinones <=> ETF-Oxidized + Ubiquinols (rxn17250, EC 1.5.5.1)
- Ubiquinone-6 + ETF-Reduced <=> Ubiquinol-6 + ETF-Oxidized (rxn42731, EC 1.5.5.1)
- ETF-Reduced [inside] + Ubiquinones [outside] <=> ETF-Oxidized [inside] + Ubiquinols [outside] (rxn57681)